Reaction: (+)-5-epi-aristolochene (MNXM1108021) + 2 Reduced flavin (MNXM728242) + 2 O2 (MNXM735438) = 2 Flavin (MNXM729101) + capsidiol (MNXM733415) + 2 H2O (WATER)
Not balanced or not checked.
Compounds:
- (+)-5-epi-aristolochene (MNXM1108021; chebi:23925), C15H24, charge 0, SMILES C=C(C)[C@@H]1CC=C2CCC[C@@H](C)[C@@]2(C)C1
- Reduced flavin (MNXM728242; seedM:cpd21035), C12H11N4O2*, charge 0, SMILES [*]N1C2=CC(C)=C(C)C=C2NC2C(=O)NC(=O)N=C21
- O2 (MNXM735438; chebi:15379), O2, charge 0, SMILES O=O
- Flavin (MNXM729101; seedM:cpd11630), C12H9N4O2*, charge 0, SMILES [*]N1C2=CC(C)=C(C)C=C2N=C2C(=O)NC(=O)N=C21
- capsidiol (MNXM733415; chebi:28283), C15H24O2, charge 0, SMILES C=C(C)[C@@H]1CC=C2[C@H](O)C[C@@H](O)[C@@H](C)[C@@]2(C)C1
- H2O (WATER; mnx:WATER), H2O, charge 0, SMILES [H]O[H]

The same reaction in each source database:
- ModelSEED: 2 O2 + 5-Epiaristolochene + 2 Reduced flavin = 2 H2O + 2 H+ + Capsidiol + 2 Flavin

Names: 5-epiaristolochene,NADPH:oxygen oxidoreductase (1- and 3-hydroxylating); 5-epiaristolochene 1,3-dihydroxylase
EC numbers: 1.14.14.149 (5-epiaristolochene 1,3-dihydroxylase)
Source identifiers: ModelSEED rxn45495
MetaNetX MNXR186332
